Left side:
- (3R)-beta-phenylalanine [(R)-3-ammonio-3-phenylpropanoate]: CHEBI:67158; formula C9H11NO2, charge 0; SMILES [NH3+][C@H](CC(=O)[O-])c1ccccc1
- ATP [ATP(4−)]: CHEBI:30616; formula C10H12N5O13P3, charge -4; SMILES Nc1ncnc2c1ncn2[C@@H]1O[C@H](COP(=O)([O-])OP(=O)([O-])OP(=O)([O-])[O-])[C@@H](O)[C@H]1O
- H(+) [hydron]: CHEBI:15378; formula H, charge 1; SMILES [H+]
Right side:
- (3R)-beta-phenylalanine-AMP [(3R)-beta-phenylalanineadenylate]: CHEBI:746860; formula C19H23N6O8P, charge 0
- diphosphate [diphosphate(3−)]: CHEBI:33019; formula HO7P2, charge -3; SMILES O=P([O-])([O-])OP(=O)([O-])O
Status: approved, chemically balanced.

Literature: PMID:21334330, PMID:37897038

These participants make up RHEA:89075: (3R)-beta-phenylalanine + ATP + H(+) = (3R)-beta-phenylalanine-AMP + diphosphate
Cross-references: MetaCyc RXN-25114; KEGG R13497
Comment: RHEA:89075 part of RHEA:86359
